MNXR101051: Transport of Leucylleucine by the apical PEPT1 amino acid transporters across the brush border cells of the enterocytes of the intestine and renal cells

Reaction: PMF (MNXM01) [side 1] + Leucyl-leucine (MNXM1371210) [side 1] = PMF (MNXM01) [side 2] + Leucyl-leucine (MNXM1371210) [side 2]
Mass and charge balanced. Transport between compartments.
Compounds:
- PMF (MNXM01; mnx:PMF), H, charge 1, SMILES [H+]
- Leucyl-leucine (MNXM1371210; chebi:6418), C12H24N2O3, charge 0, SMILES CC(C)CC(N)C(=O)NC(CC(C)C)C(=O)O

The same reaction in each source database:
- BiGG LEULEUPEPT1tc (Transport of Leucylleucine by the apical PEPT1 amino acid transporters across the brush border cells of the enterocytes of the intestine and renal cells): H+ [cytosol] + Leucylleucine [cytosol] = H+ [extracellular] + Leucylleucine [extracellular]
- VMH LEULEUPEPT1tc: h [extracellular] + Leucylleucine [extracellular] => h [cytosol] + Leucylleucine [cytosol]
